A human disease entry

Genes:
MTTP (microsomal triglyceride transfer protein)

Pathways:
Fat digestion and absorption (hsa04975)

Name of this disease: Abetalipoproteinemia
KEGG disease H00160
Also called: Bassen-Kornzweig Disease
Category: Inherited metabolic disorder

Abetalipoproteinemia is an autosomal recessive disorder of lipid metabolism caused by mutation of MTTP gene involved in the transport of lipids and required in the secretion of beta-lipoproteins.

Classification:
Human diseases in ICD-11 classification > 05 Endocrine, nutritional or metabolic diseases > Metabolic disorders > Disorders of lipoprotein metabolism or certain specified lipidaemias > 5C81  Hypolipoproteinaemia

Cross-references:
ICD-11: 5C81.1
MeSH: D000012
OMIM: 200100

References:
Zamel R et al. Abetalipoproteinemia: two case reports and literature review. Orphanet J Rare Dis 3:19 (2008) PMID:18611256 [MTTP]
Berriot-Varoqueaux N et al. The role of the microsomal triglygeride transfer protein in abetalipoproteinemia. Annu Rev Nutr 20:663-97 (2000) PMID:10940349 [MTTP]
